TTP-AGO2 complex
Homo sapiens, CORUM

The TTP-AGO2 complex is involved in the miRNA-mediated degradation of RNAs containing AU-rich elements (AREs).

Functions: mRNA catabolic process; mRNA destabilization
Purification: coimmunoprecipitation
Reference: PMID 15766526

Subunits (2):
- AGO2 (argonaute RISC catalytic component 2): Protein argonaute-2
- ZFP36 (ZFP36 zinc finger CCCH-type): mRNA decay activator protein ZFP36
